A compound

Properties
  Formula: C10H19O4P
  Exact mass: 234.1021
  Mol weight: 234.23

Reactions
  Geranyl diphosphate + H2O <=> this compound + Orthophosphate (R11551, EC 3.6.1.68)
  this compound + H2O <=> Geraniol + Orthophosphate (R11552)

Pathways
  Monoterpenoid biosynthesis (map00902)
  Biosynthesis of secondary metabolites (map01110)

This compound is Geranyl phosphate.
KEGG compound C21203

Cross-references
  PubChem: 315431318
  PDB-CCD: RDZ[PDBj]
